TRNA modification in Salmonella newport (strain SL254)

Class: tRNA modification

Member: tRNA-cytidine(32) 2-sulfurtransferase, gene ttcA (SNSL254_A1774), UniProt B4T6P5, EC 2.8.1.-
  cytidine(32) in tRNA + S-sulfanyl-L-cysteinyl-[cysteine desulfurase] + AH2 + ATP => 2-thiocytidine(32) in tRNA + L-cysteinyl-[cysteine desulfurase] + A + AMP + diphosphate + H(+) [RHEA:57048]
  Cofactors: Mg(2+), [4Fe-4S] cluster
  Location: Cytoplasm
  Function: Catalyzes the ATP-dependent 2-thiolation of cytidine in position 32 of tRNA, to form 2-thiocytidine (s(2)C32). The sulfur atoms are provided by the cysteine/cysteine desulfurase (IscS) system.
  Evidence for the pathway: by sequence model
